ModelSEED model template for microbial. Each reaction is followed by the functional roles that bring it into a model.

S-Adenosyl-L-methionine + Anthranilate <=> S-Adenosyl-homocysteine + H+ + N-Methylanthranilate (rxn00725; conditional)
ATP + CoA + N-Methylanthranilate <=> PPi + AMP + N-Methylanthraniloyl-CoA (rxn05125; conditional)
3 H+ + 3 Malonyl-CoA + N-Methylanthraniloyl-CoA <=> H2O + 4 CoA + 3 CO2 + 1,3-Dihydroxy-N-methylacridone (rxn05016; conditional)

Name of this pathway: Acridone alkaloid biosynthesis